Hepatocytes
Organism: Homo sapiens
Source: Exocarta, tissue

Members (63):
1. A2M, ACTB, ALB, ANXA11, ANXA2, ANXA5, APOA1, APOE, ARF1, CASK, CCL20, CDH9, CHRNA3, CLTC, F5, FASN, FGA, FLNA, FN1, GNAI2, GNB1, GP1BB, H2AC4, H4C4, HBA2, HLA-A, HSPA1A, HSPA8, HUWE1, IGSF8, ITGA6, ITGB3, KRT9, LAMC1, LGALS3BP, LTF, MAGEB17, MFGE8, MVP, PDCD6IP, PTGFRN, RAB14, RAB5A, RAB5B, RAB5C, RAB7A, RAC1, RAP1B, RDX, RELN
2. RHOA, RHOQ, SALL1, SDCBP, SH3GL1, SKOR2, STOM, TPP2, TRAK1, TSG101, TUBA1A, UPF1, VPS37B